Alkbh8 (MGI:MGI:1914917)
GO-CAM causal activity model. Organism: Mus musculus.

Annotated activities:
- Alkbh8 has tRNA (5-carboxymethyluridine(34)-5-O)-methyltransferase activity [direct assay: PMID 20583019]